Canaline (cpd05186) in ModelSEED biochemistry

formula C4H10N2O3, charge 0, mass 134.0; SMILES NOCC[C@H]([NH3+])C(=O)[O-]; InChIKey FQPGMQABJNQLLF-VKHMYHEASA-N

Synonyms: (2S)-4-(aminooxy)-2-azaniumylbutanoate; L-2-amino-4-(aminooxy)butyrate; L-2-amino-4-(aminooxy)butyric acid; L-Canaline; L-a-amino-g-(aminooxy)-n-butyric acid; L-canaline

KEGG C08270; MetaCyc L-CANALINE; ChEBI 145769

Formed in:
- H2O + Canavanine => H+ + Urea + Canaline (rxn23849, EC 3.5.3.1)
- Canaline [inside] <=> Canaline [outside] (rxn32269)
- NH3 + L-Homoserine + Acceptor <=> H+ + Canaline + Donor-H2 (rxn43765)
- Ornithine + Canavanine <=> L-Arginine + H+ + Canaline (rxn55257)
Consumed in:
- 3 H+ + Canaline => NH3 + L-Homoserine (rxn23792)
- NADPH + 2 H+ + Canaline => NADP + NH3 + L-Homoserine (rxn23855, EC 1.6.6.-)
- Carbamoylphosphate + Canaline => Phosphate + O-ureidohomoserine (rxn25283, EC 2.1.3.3)